SynGO synapse annotation of P2rx2
Organism: Rattus norvegicus
Type: Gene Ontology causal activity model
Rationale: Figure 5: "The adaptor protein Fe65 (APBB1) is present in Schaffer collaterals/CA1 dendritic spine hippocampal synapses where it colocalizes with P2X2 subunits. ... H-K, electron micrographs showing double immunogold labeling for P2X2 subunits (5 nm) and Fe65 (10 nm). Only the postsynaptic specialization of CA1 synapses presented labeling for both proteins" Based on the known transmembrane topology of this protein, "integral component of ... membrane" term was selected.. Experimental description: M&M: "Light and Electron Microscopy Four postnatal day 35 Sprague-Dawley rats were transcardially perfused. " antibody: "The analysis of the localization of Fe65 and P2X2 receptor subunits was performed as described (23.)" PMID:11160443

Annotated activities:
1. activity of P2rx2 [electron microscopy, immunodetection assay: PMID 16330549]
   occurs in: postsynaptic density membrane (part of Schaffer collateral - CA1 synapse) [PMID 16330549]

Gene products: P2rx2